Organism: Homo sapiens
Source: CellChatDB, pathway

Members (20):
BAMBI, BMP15, BMP2, BMP3, BMP4, BMP5, BMP6, BMP7, BMP8A, BMP8B, CHRD, GDF5, GDF6, GDF7, GREM1, GREM2, LEFTY1, LEFTY2, NBL1, NOG

Category: BMP